(+)-7-Isojasmonic acid CoA (cpd15055) in ModelSEED biochemistry

formula C33H48N7O18P3S, charge -4, mass 956.0; SMILES CC/C=C\C[C@@H]1C(=O)CC[C@@H]1CC(=O)SCCNC(=O)CCNC(=O)[C@H](O)C(C)(C)COP(=O)([O-])OP(=O)([O-])OC[C@H]1O[C@@H](n2cnc3c(N)ncnc32)[C@H](O)[C@@H]1OP(=O)([O-])[O-]; InChIKey WQKKCPPNDKSAIU-CBGYDUJUSA-J

KEGG C16339

Consumed in:
- Acetyl-CoA + (+)-7-Isojasmonic acid CoA <=> CoA + 3-Oxo-OPC4-CoA (rxn07689, EC 2.3.1.16)
- H2O + (+)-7-Isojasmonic acid CoA => CoA + H+ + (+)-7-Isojasmonic acid (rxn07692, EC 3.2.1.-)